Cancer metastasis subverts mechanisms of the wound-healing pathway
Cancer metastasis as a non-healing wound. Matthew Deyell, et al. Br J Cancer. 2021 Apr 27;124(9):1491-1502. PMC8076293, F2

Many mechanisms underlying inflammatory signalling, regeneration and unchecked proliferation can function in cancer progression, including during dissemination from the primary tumour, establishment of a micro-metastases, and finally overt macro-metastatic outgrowth. Chromosomal instability leads to the formation of rupture-prone micronuclei - a source of chronic inflammatory signalling in tumour cells themselves. At the invasive front of a primary tumour (a), chronic inflammatory signalling driven by sensing of cytosolic nucleic acids can trigger epithelial–mesenchymal transition (insert) and a more regenerative stem-like phenotype. Breakdown of the extracellular matrix (ECM) allows mesenchymal stem-like cells to escape the tumour microenvironment and seed micro-metastases (b). The innate immune system, especially natural killer (NK) cells, can restrict the expansion of latent, metastasis-initiating cells that have not yet adapted to evade the deleterious, immune-mediated consequences of chronic inflammatory signalling. Cells that enter an immune-evasive, quiescent state might eventually form overt macro-metastases under growth-permissive conditions (c), which can lead to re-engagement with pro-regenerative immune cells in the new tumour microenvironment.
